EXOSC7 (Homo sapiens): relations recorded in Comparative Toxicogenomics Database
This database curates links between chemicals and genes. Its gene-to-gene pairs are inferred by rule, often only because both genes are linked to the same chemical, so the cited papers may not show a direct effect.

EXOSC7 is affected by CGP 52608 [PMID 28238834]; FR900359 [PMID 37730182]; all-trans-retinoic acid [PMID 23724009]; atrazine [PMID 22378314, 25929836]; benzo[a]pyrene [PMID 27901495]; bisphenol A [PMID 37567409]; dicrotophos [PMID 28302478]; glycidyl methacrylate [PMID 36641056]; ivermectin [PMID 32959892]; methyl methanesulfonate [PMID 23649840]; silicon dioxide [PMID 25351596]; sodium arsenite [PMID 28589171]; thapsigargin [PMID 24247028]; valproic acid [PMID 23179753]; zinc sulfate [PMID 12756304].
EXOSC7 is in a complex with RORA.